Organism: Homo sapiens
Source: miRTarBase
Content: experimentally tested microRNA to target interactions; genes are those of the organism named

Repressed targets with strong evidence (15):
- TLR4 (toll like receptor 4): Luciferase reporter assay, Western blotting, qRT-PCR; PMID 32801865
- HES1 (hes family bHLH transcription factor 1): Luciferase reporter assay, qRT-PCR, Western blotting; PMID 32588730
- MMP16 (matrix metallopeptidase 16): Luciferase reporter assay, qRT-PCR; PMID 26605780
- MTDH (metadherin): Luciferase reporter assay, qRT-PCR, Western blot; PMID 27765924
- CCND1 (cyclin D1): PAR-CLIP, luciferasereporterassay, westernblotting, qrt-pcr; PMID 32588730
- NOTCH1 (notch receptor 1): Luciferase reporter assay, qRT-PCR, Western blotting; PMID 32588730
- SMAD3 (SMAD family member 3): ELISA, Luciferase reporter assay, qRT-PCR (site AACUGGA, UUGACCU); ELISA, Luciferase reporter assay, qRT-PCR; PMID 25704091, 33637048
- FSCN1 (fascin actin-bundling protein 1): Luciferase reporter assay, Western blotting, RNA-seq, qRT-PCR; PMID 32027760
- CDK6 (cyclin dependent kinase 6): Luciferase reporter assay, qRT-PCR, Western blotting; PMID 32588730
- RAB5C (RAB5C, member RAS oncogene family): Luciferase reporter assay, qRT-PCR; PMID 32788878
- SOX9 (SRY-box transcription factor 9): Luciferase reporter assay, Western blotting, qRT-PCR, Flow cytometry; PMID 31602220
- PLCE1 (phospholipase C epsilon 1): Luciferase reporter assay, qRT-PCR, Western blot, Immunofluorescence; PMID 26657507
- NRP1 (neuropilin 1): Luciferase reporter assay, Western blotting, qRT-PCR; PMID 32420217
- RILPL1 (Rab interacting lysosomal protein like 1): Luciferase reporter assay, Western blotting, Immunoprecipitaion (IP), Immunofluorescence; PMID 33542215
- IGF1R (insulin like growth factor 1 receptor): Luciferase reporter assay, Western blotting, Immunoprecipitaion (IP), Immunofluorescence; PMID 33542215

Weak evidence from HITS-CLIP, PMID 19536157 (2):
POLL RPS24

Weak evidence from HITS-CLIP, PMID 23313552 (3):
MYO1B STK38 TPM1

Weak evidence from HITS-CLIP, PMID 23824327 (9):
- GK5 (glycerol kinase 5)
- POLA2 (DNA polymerase alpha 2, accessory subunit)
- TMCC2 (transmembrane and coiled-coil domain family 2)
- SLC38A9 (solute carrier family 38 member 9)
- PDIA6 (protein disulfide isomerase family A member 6)
- PALM2AKAP2 (PALM2 and AKAP2 fusion)
- GGCX (gamma-glutamyl carboxylase)
- AGO2 (argonaute RISC catalytic component 2)
- LRRC2 (leucine rich repeat containing 2)

Weak evidence from HITS-CLIP, PMID 27418678 (2):
- ACER3 (alkaline ceramidase 3)
- ZNF573 (zinc finger protein 573)

Weak evidence from Next Generation Sequencing (NGS), PMID 28260060 (1):
- CADM3 (cell adhesion molecule 3)

Weak evidence from PAR-CLIP, PMID 20371350 (12):
AAK1 ANGPTL3 CFAP418 DESI1 DNAJC10 POTED PPIP5K2 PRKAG1 PRPF38A SFT2D2 SIGLEC14 SOD2

Weak evidence from PAR-CLIP, PMID 21572407 (7):
PURB, ABRACL, CDK17, CCND2, TRIM23, ZFP36L2, CDC23

Weak evidence from PAR-CLIP, PMID 22100165 (4):
- NTRK2 (neurotrophic receptor tyrosine kinase 2)
- ZSCAN16 (zinc finger and SCAN domain containing 16)
- TBC1D8 (TBC1 domain family member 8)
- TRA2B (transformer 2 beta homolog)

Weak evidence from PAR-CLIP, PMID 22291592 (3):
- GUCY1A2 (guanylate cyclase 1 soluble subunit alpha 2)
- JMJD1C (jumonji domain containing 1C)
- SLC13A4 (solute carrier family 13 member 4)

Weak evidence from PAR-CLIP, PMID 23446348 (1):
- BUB1 (BUB1 mitotic checkpoint serine/threonine kinase)

Weak evidence from PAR-CLIP, PMID 23592263 (2):
CDC5L, GNL1

Weak evidence from PAR-CLIP, PMID 24398324 (2):
- TMEM106B (transmembrane protein 106B)
- DNTTIP2 (deoxynucleotidyltransferase terminal interacting protein 2)

Weak evidence from PAR-CLIP, PMID 26701625 (4):
GEM, LMNB2, NFIC, POLE3

Weak evidence from PAR-CLIP, PMID 27292025 (2):
- HIVEP3 (HIVEP zinc finger 3)
- CLSTN2 (calsyntenin 2)

microRNA: hsa-miR-145-3p
